Streptomycin biosynthesis in Corynebacterium striatum
Subsystem of iCstr1197FB23 (BioModels MODEL2304270003), a genome-scale metabolic model of Corynebacterium striatum. It holds 4 reactions and 7 genes.

- ATP + D-Glucose -> ADP + D-Glucose 6-phosphate + H+ in the default. Hexokinase (D-glucose:ATP) (EC 2.7.1.1, 2.7.1.2), encoded by I6J27_07255 or I6J27_08590.
- D-Glucose 6-phosphate <-> 1D-myo-Inositol 3-phosphate in the default. 1D-myo-inositol-3-phosphate lyase (isomerizing) (EC 5.5.1.4), no gene assigned.
- H2O + 1D-myo-Inositol 3-phosphate -> Myo-Inositol + Phosphate in the default. 1D-myo-Inositol 3-phosphate phosphohydrolase (EC 3.1.3.25), encoded by I6J27_07595 or I6J27_08595 or I6J27_12105.
- D-Glucose 1-phosphate <-> D-Glucose 6-phosphate in the default. Phosphoglucomutase (EC 5.4.2.2, 5.4.2.5, 5.4.2.8), encoded by I6J27_09605 or I6J27_05470.

Genes: I6J27_07255, I6J27_08590, I6J27_07595, I6J27_08595, I6J27_12105, I6J27_09605, I6J27_05470